Organism: Homo sapiens
Source: Guide2Pharma, functional category of intercellular communication

Members (283):
1. ADCYAP1, ADM, ADM2, AGRP, AGT, AMH, ANGPT1, ANGPT4, ANXA1, APELA, APLN, AREG, AVP, BDNF, BMP10, BMP2, BMP4, BMP5, BMP6, BMP7, BMP8A, BMP8B, BTC, CALCA, CALCB, CCK, CCL1, CCL11, CCL13, CCL14, CCL15, CCL16, CCL17, CCL19, CCL2, CCL20, CCL21, CCL22, CCL23, CCL24, CCL25, CCL26, CCL27, CCL28, CCL3, CCL4, CCL5, CCL7, CCL8, CCN3
2. CD274, CD40LG, CD70, CDNF, CGA, CGB8, CLCF1, CORT, CRH, CRLF1, CSF1, CSF2, CSF3, CSH1, CSH2, CSHL1, CTF1, CX3CL1, CXCL1, CXCL10, CXCL11, CXCL12, CXCL13, CXCL2, CXCL3, CXCL5, CXCL6, CXCL8, CXCL9, DEFB4A, EBI3, EDA, EDN1, EDN2, EDN3, EGF, EPGN, EPO, EREG, FASLG, FGF19, FLT3LG, FSHB, GAL, GAS6, GAST, GCG, GDF1, GDF10, GDF15
3. GDF2, GDF3, GDF7, GDF9, GH1, GH2, GHRH, GHRL, GIP, GNRH1, GNRH2, GRP, GUCA1A, GUCA1B, GUCA2A, GUCA2B, HBEGF, HCRT, HGF, IAPP, IFNA10, IFNA13, IFNA14, IFNA16, IFNA17, IFNA2, IFNA21, IFNA4, IFNA5, IFNA6, IFNA7, IFNA8, IFNB1, IFNG, IFNK, IFNL1, IFNL2, IFNL3, IFNW1, IGF1, IGF2, IL10, IL11, IL12A, IL12B, IL13, IL15, IL17A, IL17B, IL17C
4. IL17F, IL18, IL19, IL1A, IL1B, IL1RN, IL2, IL20, IL21, IL22, IL23A, IL24, IL25, IL27, IL3, IL31, IL33, IL36A, IL36B, IL36G, IL36RN, IL37, IL4, IL5, IL6, IL7, IL9, INHA, INHBA, INHBB, INS, INSL3, INSL5, JAG2, KISS1, KITLG, KNG1, LHB, LIF, LTA, LTB, MLN, MST1, MT-RNR2, NGF, NMB, NMS, NMU, NPB, NPFF
5. NPPA, NPPB, NPPC, NPS, NPVF, NPW, NPY, NRG1, NRG2, NRG3, NRG4, NTF3, NTF4, NTS, OSM, OSTN, OXT, PDGFC, PDYN, PENK, PI3, PMCH, POMC, PPBP, PPY, PRLH, PROK1, PROK2, PTH2, PTHLH, PYY, QRFP, RARRES2, RLN1, RLN2, RLN3, RSPO1, RSPO2, RSPO3, RSPO4, SAA1, SCT, SERPINF1, SPX, SST, SVEP1, TAC1, TAC3, TGFA, TGFB1
6. TGFB2, TGFB3, THBS1, THPO, TNF, TNFSF10, TNFSF11, TNFSF12, TNFSF13, TNFSF13B, TNFSF14, TNFSF15, TNFSF18, TNFSF4, TNFSF8, TNFSF9, TSHB, TSLP, UCN, UCN2, UCN3, UTS2, UTS2B, VEGFA, VEGFB, VEGFC, VEGFD, VIP, WNT3A, WNT4, WNT5A, XCL1, XCL2

Category: ligand